Regulated entity: ALDH1A1
Type: protein
Organism: Homo sapiens
Identifier: P00352
Protein name: Aldehyde dehydrogenase 1A1

Curated causal relations that act on it:
AURKA (Aurora kinase A) up-regulates the quantity of ALDH1A1 by phosphorylation at Thr493 (YTEVKTVtVKISQKN), Thr267 (KSNLKRVtLELGGKS), Thr442 (KDIDKAItISSALQA).
  Evidence (PMID 28193222; Homo sapiens): AURKA phosphorylates ALDH1A1 at T267, T442, and T493. Our data revealed that AURKA increases ALDH1A1 levels by inhibiting its ubiquitylation; thus, we examined whether 3A-ALDH1A1 was impervious to AURKA mediated protein stability.

AURKA (Aurora kinase A) up-regulates the activity of ALDH1A1 by phosphorylation at Thr267 (KSNLKRVtLELGGKS), Thr493 (YTEVKTVtVKISQKN), Thr442 (KDIDKAItISSALQA).
  Evidence (PMID 28193222; in vitro): AURKA phosphorylates ALDH1A1 at three critical residues which exert a multifaceted regulation over its level, enzymatic activity, and quaternary structure. While all three phosphorylation sites contribute to its increased stability, T267 phosphorylation primarily regulates ALDH1A1 activity. AURKA-mediated phosphorylation rapidly dissociates tetrameric ALDH1A1 into a highly active monomeric species.

CDK5 (Cyclin-dependent kinase 5) up-regulates the quantity of ALDH1A1 by phosphorylation at Ser75 (RQAFQIGsPWRTMDA), Ser274 (TLELGGKsPCIVLAD).
  Evidence (PMID 29948941; Homo sapiens): Cdk5 Phosphorylates ALDH1A1 at S75 and S274. These results demonstrate that Cdk5 increases ALDH1A1 levels in neurotoxin exposed neuronal cells both at transcriptional level and by direct phosphorylation at S75 and S274 sites.

CD44 (CD44 antigen) increases the expression of ALDH1A1 by transcriptional regulation (indirect).
  Evidence (PMID 34418441; Homo sapiens, fibroblast, pancreatic ductal carcinoma cell): QRT-PCR data revealed that the CD44 KD in CAF-CM treated PC cells significantly decreased mRNA expression levels of CD44, OPN/SPP1, ALDH1A1, ALDH1A3, KLF4, BMI1, and SOX2

SPP1 (Osteopontin) increases the expression of ALDH1A1 by transcriptional regulation (indirect).
  Evidence (PMID 34418441; Homo sapiens, fibroblast, pancreatic ductal carcinoma cell): The OPN/SPP1 KD CAF-CM treated cells significantly reduced the OPN/SPP1, ALDH1A1, ALDH1A3, CD44, KLF4, SOX2, OCT3/4, SOX9, BMI1, and NANOG

PRMT3 (Protein arginine N-methyltransferase 3) down-regulates the activity of ALDH1A1 by binding.
  Evidence (PMID 33495566; Homo sapiens, HEK-293 cell): We identified the specific residues in the catalytic domain of PRMT3 that facilitate interaction with the C-terminal region of ALDH1A1. PRMT3 inhibits the enzymatic activity of ALDH1A1 and negatively regulates the expression of retinoic acid responsive genes in a methyltransferase activity independent manner.

EZH2 (Histone-lysine N-methyltransferase EZH2) represses the expression of ALDH1A1 by transcriptional regulation (indirect).
  Evidence (PMID 22144423; Homo sapiens, epithelial ovarian cancer cell): For three selected genes (ALDH1A1, SSTR1, and DACT3), we validated their upregulation upon EZH2 knockdown and confirmed the binding of EZH2/H3K27Me3 to their genomic loci.